oleate β-oxidation (thioesterase-dependent, yeast)

Organisms with evidence: Saccharomyces cerevisiae, Escherichia coli str. K-12 substr. MG1655, Homo sapiens
Source: MetaCyc

Steps:
1. (2E,5Z)-tetradecenoyl-CoA <=> (3E,5Z)-tetradeca-3,5-dienoyl-CoA (EC 5.3.3.8; RXN0-5391)
   enzyme: Δ3,Δ2-enoyl-CoA isomerase [Saccharomyces cerevisiae], encoded by ECI1 (YLR284C)
   enzyme: delta3-cis-delta2-trans-enoyl-CoA isomerase [Escherichia coli], encoded by fadB (b3846)
2. (3E,5Z)-tetradeca-3,5-dienoyl-CoA + H2O => H+ + (3E,5Z)-tetradecadienoate + coenzyme A (EC 3.1.2.-; RXN0-5390)
   enzyme: Cytosolic acyl coenzyme A thioester hydrolase [Homo sapiens], encoded by ACOT7 (O00154); located in cytosol, mitochondrion, cytoplasm, nuclear lumen
   enzyme: acyl-CoA thioesterase [Escherichia coli], encoded by fadM (b0443); located in cytosol
   enzyme: acyl-CoA thioesterase [Saccharomyces cerevisiae], encoded by TES1 (YJR019C); inhibited by coenzyme A; located in peroxisome

Genes (5): ECI1, fadB, ACOT7, fadM, TES1

Identifier: PWY-7292
Synonyms: oleate β-oxidation (thioesterase-dependent, yeast)
Pathway class: Fatty Acid Degradation
Linked pathways: (3E,5Z)-tetradeca-3,5-dienoyl-CoA -> oleate beta-oxidation (reductase-dependent, yeast); (2E,5Z)-tetradecenoyl-CoA -> oleate beta-oxidation (isomerase-dependent, yeast)
Expected taxonomic range: Fungi
